ZHU_COLD_TOLERANCE_HOS15_UP
Arabidopsis thaliana, PlantGSEA

Genes with increased expression levels by 2-fold in hos15 determined by Affymetric microarray

Collection: other

Genes (130):
PR5, RLK, AT1G08050, AT4G23880, AT1G15010, BON1, ACA1, AT5G55450, AT1G35710, AT3G47480, WRKY18, GILP, NF-YA5, EDA39, AT5G10760, AT4G03450, RING1, CYP71B23, SUFE2, ATPMEPCRB, BCS1, AT4G10500, CBP60G, WRKY70, ADR1,
PCC1, PAD4, HSF A4A, CRK4, GSTF6, CRK5, EDS16, PNP-A, LHT7, ZAR1, WRKY33, SOBIR1, CRK38, AT5G25260, AP4.3A, AT3G19010, WRKY54, AT1G69730, WAK1, CYP83B1, NIMIN1, ABCC7, TET8, NHL3, EDS5,
CRK12, AT2G18690, FAR1, CRK6, ANK, CRK39, RLK1, ADR1-L2, BG3, PCR2, SIB1, IBH1, AT2G26440, CML41, AT1G76970, ADR1-L1, AT3G47570, CYP76C6, GH3.3, CRK14, DMR6, AGP5, AT5G03350, NAC016, NPR3,
AT5G44570, LECRKA4.1, AT5G52760, AT2G26390, AT1G21520, LURP1, AT2G41090, WR3, CAX3, RLP46, NUDT7, ARCK1, SYP121, SARD1, CRK7, WRKY46, SAL2, AT2G19130, SAUR9, MSRB9, TCH3, AT1G43910, AT1G07380, XBAT34, PR1,
AT5G52740, GGT1, ERO1, WES1, AT5G39670, AT5G19240, AT1G66880, AT3G18250, AT2G43620, AT1G03290, CNGC11, PBS3, NUDT6, NAC036, PTR3, AT2G41410, AT3G60420, CRK13, VSR6, WRR4, CYP71B3, AT2G30550, GRXS13, AT5G18470, AT4G26120,
DAR3, AT5G55560, AT5G18780, EDS1, BGL2
